Organism: Dinoroseobacter shibae (strain DSM 16493 / NCIMB 14021 / DFL 12)

Member: GTP 3',8-cyclase, gene moaA (Dshi_1290), UniProt A8LIR8, EC 4.1.99.22
  GTP + AH2 + S-adenosyl-L-methionine = (8S)-3',8-cyclo-7,8-dihydroguanosine 5'-triphosphate + 5'-deoxyadenosine + L-methionine + A + H(+) [RHEA:49576]
  Cofactors: [4Fe-4S] cluster
  Function: Catalyzes the cyclization of GTP to (8S)-3',8-cyclo-7,8-dihydroguanosine 5'-triphosphate.
  Evidence for the pathway: by sequence model
Member: Cyclic pyranopterin monophosphate synthase, gene moaC (Dshi_1801), UniProt A8LMJ8, EC 4.6.1.17
  (8S)-3',8-cyclo-7,8-dihydroguanosine 5'-triphosphate = cyclic pyranopterin phosphate + diphosphate [RHEA:49580]
  Evidence for the pathway: by sequence model

Pathway: molybdopterin biosynthesis (cofactor biosynthesis) in Dinoroseobacter shibae (strain DSM 16493 / NCIMB 14021 / DFL 12).
